adenosine 7tm a
Organism: Homo sapiens
Source: HPMR, functional category of intercellular communication
Parent category: receptor

Members (4):
- ADORA1, ADORA2A, ADORA2B, ADORA3